oleoylcarnitine
Mus musculus, Comparative Toxicogenomics Database, MeSH C026968

Effects on cell and tissue processes:
- [1-Naphthylisothiocyanate results in increased carnitine metabolic process] which results in increased abundance of oleoylcarnitine, in Serum (PMID 29737914)
- AHR protein affects the reaction [[1-Naphthylisothiocyanate results in increased carnitine metabolic process] which results in increased abundance of oleoylcarnitine], in Serum (PMID 29737914)
